Data on one enzyme class from the literature (BRENDA)
Reaction: ATP + streptomycin = ADP + streptomycin 6-phosphate
Natural substrates and products in Streptomyces griseus: ATP + streptomycin -> ADP + streptomycin 6-phosphate (self-protection of streptomycin producer, because the product streptomycin 6-phosphate does not inhibit protein synthesis) [Sugiyama 1983]
Substrates and products in Streptomyces griseus: ATP + dihydrostreptomycin -> ADP + dihydrostreptomycin 6-phosphate [Sugiyama 1983]; ATP + streptomycin -> ADP + streptomycin 6-phosphate [Sugiyama 1983]; no activity with GTP, CTP, UTP [Sugiyama 1983]; streptidine + ATP -> streptidine 6-phosphate + ADP [Sugiyama 1983]
Cofactors in Streptomyces griseus: ATP [Sugiyama 1983]
Metals and ions in Streptomyces griseus: Co2+ (10 mM, rather less stimulatory than Mg2+) [Sugiyama 1983]; Cu2+ (10 mM, rather less stimulatory than Mg2+) [Sugiyama 1983]; Fe2+ (10 mM, slight stimulation) [Sugiyama 1983]; Mg2+ (required) [Sugiyama 1983]; Mg2+ (maximal activity with 10 mM) [Sugiyama 1983]; Mn2+ (10 mM, slight stimulation) [Sugiyama 1983]; not affected by Ca2+, 0.2-100 mM [Sugiyama 1983]; Zn2+ (10 mM, slight stimulation) [Sugiyama 1983]
Inhibitors (-) in Streptomyces griseus: adenosine (competitive) [Sugiyama 1983]; ADP (noncompetitive) [Sugiyama 1983]; AgNO3 (strong inhibition) [Sugiyama 1983]; AMP (noncompetitive) [Sugiyama 1983]; ATP [Sugiyama 1983]; diphosphate (noncompetitive) [Sugiyama 1983]; EDTA (strong inhibition) [Sugiyama 1983]
Ki in Streptomyces griseus: 0.8 mM for adenosine [Sugiyama 1983]; 3 mM for diphosphate [Sugiyama 1983]; 5 mM for ADP [Sugiyama 1983]; 6 mM for ATP [Sugiyama 1983]
KM in Streptomyces griseus: 0.4 mM for ATP [Sugiyama 1983]; 3.5 mM for streptomycin [Sugiyama 1983]; 11 mM for dihydrostreptomycin [Sugiyama 1983]; 28 mM for streptidine [Sugiyama 1983]
Specific activity in Streptomyces griseus: 11.35 µmol/min/mg (purified enzyme) [Sugiyama 1983]
Subunits in Streptomyces griseus: monomer (1 * 36000, SDS-PAGE) [Sugiyama 1983]
Molecular weight in Streptomyces griseus: 36000 Da (1 * 36000, SDS-PAGE) [Sugiyama 1983]; 38000 Da (gel filtration) [Sugiyama 1983]
pH optimum in Streptomyces griseus: pI: 6.6 [Sugiyama 1983]
Natural substrates and products in Streptomyces bikiniensis: ATP + streptomycin -> ADP + streptomycin 6-phosphate (streptomycin is secreted) [Walker 1967, Walker 1973]; ATP + streptomycin -> ADP + streptomycin 6-phosphate (detoxification of a potent inhibitor of protein biosynthesis) [Walker 1975]
Substrates and products in Streptomyces bikiniensis: ATP + dihydrostreptomycin -> ADP + dihydrostreptomycin 6-phosphate [Walker 1967, Walker 1973, Walker 1975]; ATP + streptomycin -> ADP + streptomycin 6-phosphate [Walker 1967, Walker 1973, Walker 1975]; no activity with GTP, CTP, UTP [Walker 1967]; no activity with N-amidinostreptamine, N'-amidinostreptamine, N-amidinoinosamine, dTTP [Walker 1967]; streptidine + ATP -> streptidine 6-phosphate + ADP [Walker 1967]; 3'-deoxydihydrostreptomycin + ATP -> ADP + 3'-deoxydihydrostreptomycin 6-phosphate [Walker 1973, Walker 1975]; dihydrostreptomycin 3''-alpha-phosphate + ATP -> ADP + dihydrostreptomycin 3''-alpha-phosphate 6-phosphate [Walker 1973, Walker 1975]; dihydrostreptomycin 3''-phosphate + ATP -> ADP + dihydrostreptomycin 3'',6-bisphosphate [Walker 1973, Walker 1975]; no activity with streptomycin derivatives that contain 3'-alpha-aldehyde groups [Walker 1973]; dATP + streptomycin -> dADP + streptomycin 6-phosphate [Walker 1975]; streptidine + ATP -> streptidine 6-phosphate + ADP (product: O-phosphorylstreptidine + ADP) [Walker 1975]
Cofactors in Streptomyces bikiniensis: ATP [Walker 1967, Walker 1973, Walker 1975]
Metals and ions in Streptomyces bikiniensis: Mg2+ (required) [Walker 1967, Walker 1975]; Mn2+ (can replace Mg2+ in activation) [Walker 1967, Walker 1975]
Inhibitors (-) in Streptomyces bikiniensis: dihydrostreptomycin [Walker 1967]; no inhibition by sulfhydryl reagents, formamidine disulfide, p-chloromercuribenzoate [Walker 1967]; streptomycin [Walker 1967]
Specific activity in Streptomyces bikiniensis: assay methods [Walker 1975]
Source tissue in Streptomyces bikiniensis: mycelium [Walker 1967, Walker 1975]
pH optimum in Streptomyces bikiniensis: 7.4 (assay at) [Walker 1967, Walker 1975]; 7.4 [Walker 1975]; 9 (assay at, method 1) [Walker 1975]
Temperature optimum in Streptomyces bikiniensis: 35 °C (assay at) [Walker 1975]
Purification in Streptomyces bikiniensis: partial [Walker 1967]
Natural substrates and products in Escherichia coli: ATP + streptomycin -> ADP + streptomycin 6-phosphate [Ashenafi 2014]
Metals and ions in Escherichia coli: Mg2+ (required) [Ashenafi 2014]
KM in Escherichia coli: 0.38 mM for streptomycin (at pH 7.5 and 25°C) [Ashenafi 2014]; 1.03 mM for ATP (at pH 7.5 and 25°C) [Ashenafi 2014]
kcat in Escherichia coli: 1.7 s-1 for ATP (at pH 7.5 and 25°C) [Ashenafi 2014]; 1.7 s-1 for streptomycin (at pH 7.5 and 25°C) [Ashenafi 2014]
kcat/KM in Escherichia coli: 4.5 mM-1 s-1 for streptomycin (at pH 7.5 and 25°C) [Ashenafi 2014]
Function in Escherichia coli: physiological function (the enzyme confers resistance to streptomycin) [Ashenafi 2014]
Subunits in Escherichia coli: monomer (1 * 30000, SDS-PAGE) [Ashenafi 2014]
Molecular weight in Escherichia coli: 30000 Da (1 * 30000, SDS-PAGE) [Ashenafi 2014]; 31400 Da (gel filtration) [Ashenafi 2014]
Cloning in Escherichia coli: expressed in Escherichia coli Rosetta(DE3)pLysS cells [Ashenafi 2014]
Purification in Escherichia coli: Ni-NTA column chromatography [Ashenafi 2014]
Natural substrates and products in Streptomyces glebosus: ATP + streptomycin -> ADP + streptomycin 6-phosphate [Walker 1975]
Substrates and products in Streptomyces glebosus: ATP + dihydrostreptomycin -> ADP + dihydrostreptomycin 6-phosphate [Walker 1975]
Cofactors in Streptomyces glebosus: ATP [Walker 1975]
Metals and ions in Streptomyces glebosus: Mg2+ (required) [Walker 1975]; Mn2+ (can replace Mg2+ in activation) [Walker 1975]
Source tissue in Streptomyces glebosus: mycelium [Walker 1975]
pH optimum in Streptomyces glebosus: 7.4 [Walker 1975]; 7.4 (assay at) [Walker 1975]
Natural substrates and products in Streptomyces griseus HUT 6037: ATP + streptomycin -> ADP + streptomycin 6-phosphate (self-protection of streptomycin producer, because the product streptomycin 6-phosphate does not inhibit protein synthesis) [Sugiyama 1983]
Substrates and products in Streptomyces griseus HUT 6037: ATP + dihydrostreptomycin -> ADP + dihydrostreptomycin 6-phosphate [Sugiyama 1983]; ATP + streptomycin -> ADP + streptomycin 6-phosphate [Sugiyama 1983]; no activity with GTP, CTP, UTP [Sugiyama 1983]; streptidine + ATP -> streptidine 6-phosphate + ADP [Sugiyama 1983]

Enzyme: EC 2.7.1.72: streptomycin 6-kinase.
Class: Transferases > Transferring phosphorus-containing groups > Phosphotransferases with an alcohol group as acceptor
Synonyms: aminoglycoside phosphotransferase, APH(6)-Id, kinase, streptidine (phosphorylating), kinase, streptomycin 6- (phosphorylating), SM 6-kinase, streptidine kinase, streptidine kinase (phosphorylating), streptomycin 6-kinase (phosphorylating), streptomycin 6-O-phosphotransferase, streptomycin 6-phosphotransferase, streptomycin phosphotransferase
KEGG pathways: Biosynthesis of secondary metabolites; Streptomycin biosynthesis
MetaCyc pathways: streptomycin biosynthesis
Protein in Streptomyces griseus: studied in [Sugiyama 1983]
Protein in Streptomyces bikiniensis: strain ATCC 11062 [Walker 1967, Walker 1973]; studied in [Walker 1975]
Protein in Escherichia coli: studied in [Ashenafi 2014]
Names used in Escherichia coli: aminoglycoside phosphotransferase [Ashenafi 2014]; APH(6)-Id [Ashenafi 2014]; streptomycin phosphotransferase [Ashenafi 2014]
Protein in Streptomyces glebosus: strain ATCC 14607 [Walker 1975]
Protein in Streptomyces griseus HUT 6037: studied in [Sugiyama 1983]

References:
[Walker 1967] Walker, J.B.; Walker, M.S. Streptomycin biosynthesis. Enzymatic synthesis of O-phosphorylstreptidine from streptidine and adenosinetriphosphate (1967), Biochim. Biophys. Acta, 148, 335-341.
[Walker 1973] Walker, J.B.; Skorvaga, M. Phosphorylation of streptomycin and dihydrostreptomycin by Streptomyces. Enzymatic synthesis of different diphosphorylated derivatives (1973), J. Biol. Chem., 248, 2435-2440.
[Walker 1975] Walker, J.B. ATP:streptomycin 6-phosphotransferase (1975), Methods Enzymol., 43, 628-632.
[Sugiyama 1983] Sugiyama, M.; Sakamoto, M.; Mochizuki, H.; Nimi, O.; Nomi, R. Purification and characterization of streptomycin 6-kinase, an enzyme implicated in self-protection of a streptomycin-producing micro-organism (1983), J. Gen. Microbiol., 129, 1683-1687.
[Ashenafi 2014] Ashenafi, M.; Ammosova, T.; Nekhai, S.; Byrnes, W.M. Purification and characterization of aminoglycoside phosphotransferase APH(6)-Id, a streptomycin-inactivating enzyme (2014), Mol. Cell. Biochem., 387, 207-216.